Reaction: UDP (MNXM1102128) + Pseudomonas Lipid A Disaccharide (MNXM12804) = Pseudomonas aeruginosa Lipid X (MNXM12798) + UDP-2-NH-(3OH-C12:0),3-O-(3OH-C10:0)glucosamine (MNXM9203)
Not balanced or not checked.
Compounds:
- UDP (MNXM1102128; chebi:58223), C9H11N2O12P2, charge -3, SMILES O=C1C=CN([C@@H]2O[C@H](COP(=O)([O-])OP(=O)([O-])[O-])[C@@H](O)[C@H]2O)C(=O)N1
- Pseudomonas Lipid A Disaccharide (MNXM12804; seedM:cpd17067)
- Pseudomonas aeruginosa Lipid X (MNXM12798; seedM:cpd17069)
- UDP-2-NH-(3OH-C12:0),3-O-(3OH-C10:0)glucosamine (MNXM9203; seedM:cpd17070)

The same reaction in each source database:
- ModelSEED: Pseudomonas aeruginosa Lipid X + UDP-2-NH-(3OH-C12:0),3-O-(3OH-C10:0)glucosamine = UDP + Pseudomonas Lipid A Disaccharide

Names: pseudomonas Lipid A disaccaride synthase; PA_LPADSS

Source identifiers: ModelSEED rxn13874
MetaNetX MNXR137787
